Pathway figure: Putative protective mechanisms of ACE2 against Ang II-mediated impairment of insulin/Akt signalling pathway
Paper: Enhanced angiotensin converting enzyme 2 regulates the insulin/Akt signalling pathway by blockade of macrophage migration inhibitory factor expression. J-C Zhong, et al. Br J Pharmacol. 2008 Jan;153(1):66-74. PMC2199394, Figure 9
Text mining of the figure suggests these Homo sapiens genes: NOS3, AKT2, MIF, PIK3R3, PIK3R6, AKT1, PIK3CD, PIK3CB, CYBA, PIK3CG, ACE2, PIK3CA, PIK3R5, AKT3, PIK3R4

Caption: Putative protective mechanisms of ACE2 against Ang II-mediated impairment of insulin/Akt signalling pathway. On one hand, Ang II induces the expression of the NADPH oxidase subunit p22phox, contributing to the enhancement of MDA production and oxidative status and MIF expression. On the other hand, Ang II regulates insulin signalling via a pathway involving impairment of PI3K-dependent activation of Akt–eNOS phosphorylation and NO generation. These inhibitory effects of Ang II can be reversed by ACE2 gene transfer and anti-MIF treatment in endothelial cells. These beneficial effects of ACE2 are thought to result mainly from blocking the expression of MIF. ACE2, angiotensin-converting enzyme 2; Ang II, angiotensin II; e NOS, endothelial NOS; MDA, malondialdehyde; MIF, macrophage migration inhibitory factor; NADPH, nicotinamide adenine dinucleotide phosphate; PI3K, phosphatidylinositol 3-kinase.
